Host Molecules Regulating Neural Invasion of Zika Virus and Drug Repurposing Strategy
Host Molecules Regulating Neural Invasion of Zika Virus and Drug Repurposing Strategy. Li Yin Tan, et al. Front Microbiol. 2022;13:743147. PMC8931420, F2

Zika virus-induced mitochondrial stress. ZIKV infection causes mitochondrial stress by altering its structure and metabolism to supply energy for viral replication through oxidative phosphorylation (OxPhos) pathway. This leads to an increase in reactive oxygen species (ROS) which causes DNA damage. Then the DNA damage response (DDR) is induced to activate repair pathways to monitor DNA damage.
